RHEA:46608: non-specific serine/threonine protein kinase (part 10 of 10)

- Phytophthora infestans (strain T30-4) (Potato late blight agent): PKZ1, Serine/threonine-protein kinase PKZ1 (D0N4E2; by similarity)
- Pichia angusta (Yeast) (Hansenula polymorpha): ATG1, Serine/threonine-protein kinase ATG1 (Q8TFN2; by similarity)
- Picosynechococcus sp. (strain ATCC 27264 / PCC 7002 / PR-6) (Agmenellum quadruplicatum): kaiC, Circadian clock oscillator protein KaiC (Q6L8L5; by sequence model)
- Picrophilus torridus (strain ATCC 700027 / DSM 9790 / JCM 10055 / NBRC 100828 / KAW 2/3): PTO0374, Probable bifunctional tRNA threonylcarbamoyladenosine biosynthesis protein (Q6L243; by sequence model)
- Pimephales promelas (Fathead minnow): dstyk, Dual serine/threonine and tyrosine protein kinase (A2CI34; by similarity)
- Pinctada fucata (Akoya pearl oyster) (Pinctada imbricata fucata): PSKH1, Serine/threonine-protein kinase H1 homolog (Q4KTY1; physiological direction left-to-right; by similarity)
- Pisum sativum (Garden pea) (Lathyrus oleraceus): CDC2, Cell division control protein 2 homolog 1 (P19026); Cell division control protein 2 homolog 2 (P28567); Mitogen-activated protein kinase homolog D5 (Q06060); SYM9, Calcium and calcium/calmodulin-dependent serine/threonine-protein kinase (Q6RET6); NORK, Nodulation receptor kinase (Q8LKZ1)
- Plasmodium chabaudi chabaudi: CRK2, Cyclin-dependent kinase 2 homolog (Q4Y4B1; by similarity)
- Plasmodium falciparum: PK4, Eukaryotic translation initiation factor 2-alpha kinase PK4 (O43948; physiological direction left-to-right; by similarity)
- Plasmodium falciparum (isolate Dd2): CK1, Casein kinase I (O15726; curator inference; PMID:9334178)
- Plasmodium knowlesi (strain H): CRK2, Cyclin-dependent kinase 2 homolog (O96821; by similarity)
- Plasmodium vivax: CRK2, Cyclin-dependent kinase 2 homolog (Q9XZD6; by similarity)
- Plasmodium vivax (strain Salvador I): PKG, cGMP-dependent protein kinase (A5K0N4; by similarity)
- Plasmodium yoelii yoelii: CDPK1, Calcium-dependent protein kinase 1 (Q7RAH3; by similarity); CDPK3, Calcium-dependent protein kinase 3 (Q7RAV5; by similarity); CK1, Casein kinase I (Q7RBX5; by similarity); CDPK4, Calcium-dependent protein kinase 4 (Q7RJG2; by similarity); CRK2, Cyclin-dependent kinase 2 homolog (Q7RM49; by similarity)
- Plecturocebus moloch (Dusky titi monkey) (Callicebus moloch): CDK14, Cyclin-dependent kinase 14 (B0VXL7)
- Podospora anserina (Pleurage anserina): ATG1, Serine/threonine-protein kinase ATG1 (Q3ZDQ4; by similarity)
- Pongo abelii (Sumatran orangutan) (Pongo pygmaeus abelii): OXSR1, Serine/threonine-protein kinase OSR1 (Q5R495; by similarity); TAOK3, Serine/threonine-protein kinase TAO3 (Q5R4F3); RPS6KA5, Ribosomal protein S6 kinase alpha-5 (Q5R4K3); PRKCI, Protein kinase C iota type (Q5R4K9); PLK2, Serine/threonine-protein kinase PLK2 (Q5R4L1); CSNK1G3, Casein kinase I isoform gamma-3 (Q5R4V3); RAF1, RAF proto-oncogene serine/threonine-protein kinase (Q5R5M7; physiological direction left-to-right; by similarity); STK40, Serine/threonine-protein kinase 40 (Q5R667); CDKL2, Cyclin-dependent kinase-like 2 (Q5R754); SGK3, Serine/threonine-protein kinase Sgk3 (Q5R7A7); NUAK2, NUAK family SNF1-like kinase 2 (Q5R7G9; by similarity); CDK20, Cyclin-dependent kinase 20 (Q5R7I7); MAPK6, Mitogen-activated protein kinase 6 (Q5R7U1); PRP4K, Serine/threonine-protein kinase PRP4 homolog (Q5R814; physiological direction left-to-right; by similarity); STK38, Serine/threonine-protein kinase 38 (Q5R8M1; by similarity); MAP3K13, Mitogen-activated protein kinase kinase kinase 13 (Q5R8X7; curator inference); PAK6, Serine/threonine-protein kinase PAK 6 (Q5R8Z4); PIK3R4, Phosphoinositide 3-kinase regulatory subunit 4 (Q5R9I3); PLK4, Serine/threonine-protein kinase PLK4 (Q5R9Z7; by similarity); RPS6KL1, Ribosomal protein S6 kinase-like 1 (Q5RA67); STK36, Serine/threonine-protein kinase 36 (Q5RAJ5; by similarity); NME1, Nucleoside diphosphate kinase A (Q5RC56; physiological direction left-to-right; by similarity); CSNK1D, Casein kinase I isoform delta (Q5RC72; physiological direction left-to-right; by similarity); CAMK2A, Calcium/calmodulin-dependent protein kinase type II subunit alpha (Q5RCC4; by similarity); CDK1, Cyclin-dependent kinase 1 (Q5RCH1; by similarity); UHMK1, Serine/threonine-protein kinase Kist (Q5RCY1); PRKAA2, 5'-AMP-activated protein kinase catalytic subunit alpha-2 (Q5RD00; by similarity); CDK18, Cyclin-dependent kinase 18 (Q5RD01); SRPK1, SRSF protein kinase 1 (Q5RD27; by similarity); PRKAA1, 5'-AMP-activated protein kinase catalytic subunit alpha-1 (Q5RDH5; by similarity); PDIK1L, Serine/threonine-protein kinase PDIK1L (Q5RER6; by similarity); SIK2, Serine/threonine-protein kinase SIK2 (Q5REX1; by similarity); TNNI3K, Serine/threonine-protein kinase TNNI3K (Q5RF15; by similarity); MAP3K7, Mitogen-activated protein kinase kinase kinase 7 (Q5RFL3; by similarity)
- Pongo pygmaeus (Bornean orangutan): PAK3, Serine/threonine-protein kinase PAK 3 (Q7YQL3)
- Priestia megaterium (Bacillus megaterium): spoIIAB, Anti-sigma F factor (P35148; by sequence model)
- Prochlorococcus marinus (strain MIT 9313): kaiC, Circadian clock oscillator protein KaiC (Q7V5W7; by sequence model)
- Prochlorococcus marinus (strain SARG / CCMP1375 / SS120): kaiC, Circadian clock oscillator protein KaiC (Q7VAN5; by sequence model)
- Prochlorococcus marinus subsp. pastoris (strain CCMP1986 / NIES-2087 / MED4): kaiC, Circadian clock oscillator protein KaiC (Q7V0C4; by sequence model)
- Protochlamydia amoebophila (strain UWE25): pknD, Serine/threonine-protein kinase PknD (Q6MAN0; by sequence model)
- Psittacid herpesvirus 1 (isolate Amazon parrot/-/97-0001/1997) (PsHV-1) (Pacheco's disease virus): US3, Protein kinase US3 homolog (Q6UDG0); UL13, Serine/threonine-protein kinase UL13 (Q6UDH7)
- Pyrococcus abyssi (strain GE5 / Orsay): bud32, KEOPS complex subunit Bud32 (Q9UYB9; curator inference; PMID:23945934)
- Rana dybowskii (Dybovsky's frog) (Korean brown frog): CDK1, Cyclin-dependent kinase 1 (Q9W739; by similarity)
- Rippkaea orientalis (strain PCC 8801 / RF-1) (Cyanothece sp. (strain PCC 8801)): kaiC, Circadian clock oscillator protein KaiC (Q8VL13; by sequence model)
- Saccharomyces cerevisiae (strain AWRI1631) (Baker's yeast): STE11, Serine/threonine-protein kinase STE11 (B5VNQ3)
- Saccharomyces cerevisiae (strain YJM789) (Baker's yeast): HAL5, Serine/threonine-protein kinase HAL5 (A6ZQG7); ATG1, Serine/threonine-protein kinase ATG1 (A6ZU07; by similarity); TOS3, Serine/threonine-protein kinase TOS3 (A6ZU08); KKQ8, Probable serine/threonine-protein kinase KKQ8 (A6ZZF6); STE11, Serine/threonine-protein kinase STE11 (A7A1P0)
- Salmonella choleraesuis (strain SC-B67): srkA, Stress response kinase A (Q57HL7; by sequence model)
- Salmonella paratyphi A (strain ATCC 9150 / SARB42): srkA, Stress response kinase A (Q5PKB8; by sequence model)
- Salmonella typhi: srkA, Stress response kinase A (Q8Z2S0; by sequence model)
- Scheffersomyces stipitis (strain ATCC 58785 / CBS 6054 / NBRC 10063 / NRRL Y-11545) (Yeast) (Pichia stipitis): HOG1, Mitogen-activated protein kinase HOG1 (A3LN91; physiological direction left-to-right; by similarity); SSN3, Serine/threonine-protein kinase SSN3 (A3LUB9)
- Sclerotinia sclerotiorum (strain ATCC 18683 / 1980 / Ss-1) (White mold) (Whetzelinia sclerotiorum): SNF1, Carbon catabolite-derepressing protein kinase SNF1 (A0A1D9QMS2; by similarity); ATG1, Serine/threonine-protein kinase ATG1 (A7F0W2; by similarity)
- Secale cereale (Rye): RKIN1, Carbon catabolite-derepressing protein kinase (Q02723)
- Serinus canaria (Island canary) (Fringilla canaria): MAP2K1, Dual specificity mitogen-activated protein kinase kinase 1 (Q91447)
- Shigella flexneri: srkA, Stress response kinase A (Q83IV7; by sequence model)
- Shouchella clausii (strain KSM-K16) (Alkalihalobacillus clausii): spoIIAB, Anti-sigma F factor (Q5WH26; by sequence model)
- Sibon nebulatus (Cloudy snail-eating snake) (Coluber sibon): MOS, Serine/threonine-protein kinase mos (Q8AX00)
- Solanum peruvianum (Peruvian tomato) (Lycopersicon peruvianum): Systemin receptor SR160 (Q8L899)
- Solanum tuberosum (Potato): CPK4, Calcium-dependent protein kinase 4 (A5A7I7); CPK5, Calcium-dependent protein kinase 5 (A5A7I8)
- Spermophilus citellus (European ground squirrel) (Citellus citellus): GSK3B, Glycogen synthase kinase-3 beta (Q5YJC2; by similarity)
- Spodoptera frugiperda (Fall armyworm): Casein kinase II subunit alpha (O76484)
- Squalus acanthias (Spiny dogfish): STK4, Serine/threonine-protein kinase 3/4 (Q802A6; physiological direction left-to-right; by similarity)
- Staphylococcus aureus: rsbW, Serine-protein kinase RsbW (P0C1V2; by sequence model)
- Staphylococcus aureus (strain COL): rsbW, Serine-protein kinase RsbW (Q5HED6)
- Staphylococcus aureus (strain JH1): rsbW, Serine-protein kinase RsbW (A6U3F0; by sequence model)
- Staphylococcus aureus (strain JH9): rsbW, Serine-protein kinase RsbW (A5IUL1; by sequence model)
- Staphylococcus aureus (strain MRSA252): rsbW, Serine-protein kinase RsbW (Q6GF08; by sequence model)
- Staphylococcus aureus (strain MSSA476): rsbW, Serine-protein kinase RsbW (Q6G7P4; by sequence model)
- Staphylococcus aureus (strain MW2): rsbW, Serine-protein kinase RsbW (Q8NVI5; by sequence model)
- Staphylococcus aureus (strain Mu3 / ATCC 700698): rsbW, Serine-protein kinase RsbW (A7X4P1; by sequence model)
- Staphylococcus aureus (strain Mu50 / ATCC 700699): rsbW, Serine-protein kinase RsbW (P0A0H6; by sequence model)
- Staphylococcus aureus (strain N315): rsbW, Serine-protein kinase RsbW (P0A0H7; by sequence model)
- Staphylococcus aureus (strain NCTC 8325 / PS 47): rsbW, Serine-protein kinase RsbW (Q2FWJ3)
- Staphylococcus aureus (strain Newman): prkC, Serine/threonine-protein kinase PrkC (A6QGC0); rsbW, Serine-protein kinase RsbW (A6QIR1; by sequence model)
- Staphylococcus aureus (strain USA300 / TCH1516): rsbW, Serine-protein kinase RsbW (A8Z4W8; by sequence model)
- Staphylococcus aureus (strain USA300): rsbW, Serine-protein kinase RsbW (Q2FF59; by sequence model)
- Staphylococcus aureus (strain bovine RF122 / ET3-1): rsbW, Serine-protein kinase RsbW (Q2YUI8; by sequence model)
- Staphylococcus epidermidis: rsbW, Serine-protein kinase RsbW (P0C0M6; by sequence model)
- Staphylococcus epidermidis (strain ATCC 12228 / FDA PCI 1200): rsbW, Serine-protein kinase RsbW (P0C0M7; by sequence model)
- Staphylococcus epidermidis (strain ATCC 35984 / DSM 28319 / BCRC 17069 / CCUG 31568 / BM 3577 / RP62A): rsbW, Serine-protein kinase RsbW (Q5HMF0; by sequence model)
- Streptomyces coelicolor (strain ATCC BAA-471 / A3(2) / M145): pkaA, Serine/threonine-protein kinase PkaA (P54739); pkaB, Serine/threonine-protein kinase PkaB (P54740); afsK, Serine/threonine-protein kinase AfsK (P54741); pksC, Serine/threonine-protein kinase PksC (Q9S2C0); SCO3848, Probable serine/threonine-protein kinase SCO3848 (Q9XA16)
- Streptomyces griseus: afsK, Serine/threonine-protein kinase AfsK (P54742)
- Streptomyces toyocaensis: spk1, Serine/threonine-protein kinase PK-1 (Q9KIG4)
- Strongylocentrotus purpuratus (Purple sea urchin): DSTYK, Dual serine/threonine and tyrosine protein kinase (A2CI35; by similarity)
- Suberites domuncula (Sponge): JNK, Stress-activated protein kinase JNK (Q966Y3)
- Suid herpesvirus 1 (strain Kaplan) (SuHV-1) (Pseudorabies virus (strain Kaplan)): PK, Serine/threonine-protein kinase (P17613)
- Suid herpesvirus 1 (strain NIA-3) (SuHV-1) (Pseudorabies virus (strain NIA-3)): PK, Serine/threonine-protein kinase US3 homolog (P24381); UL13, Serine/threonine-protein kinase UL13 (P30662)
- Sus scrofa (Pig): NEK6, Serine/threonine-protein kinase Nek6 (A2BD05; by similarity); AURKA, Aurora kinase A (A5GFW1; by similarity); SRPK3, SRSF protein kinase 3 (B8Y466); AAK1, AP2-associated protein kinase 1 (F1SPM8; by similarity); ROCK2, Rho-associated protein kinase 2 (M3TYT0); ARAF, Serine/threonine-protein kinase A-Raf (O19004); CSNK1A1, Casein kinase I isoform alpha (O19175); PRKACB, cAMP-dependent protein kinase catalytic subunit beta (P05383); PRKACA, cAMP-dependent protein kinase catalytic subunit alpha (P36887; by similarity); MOS, Proto-oncogene serine/threonine-protein kinase mos (P50118); CDK4, Cyclin-dependent kinase 4 (P79432); PRKAA1, 5'-AMP-activated protein kinase catalytic subunit alpha-1 (Q09136; by similarity); PRKAA2, 5'-AMP-activated protein kinase catalytic subunit alpha-2 (Q28948; by similarity); ATM, Serine-protein kinase ATM (Q6PQD5; by similarity); WNK1, Serine/threonine-protein kinase WNK1 (Q6R2V0; by similarity); OXSR1, Serine/threonine-protein kinase OSR1 (Q863I2; by similarity); CAMK2D, Calcium/calmodulin-dependent protein kinase type II subunit delta (Q95266); AURKB, Aurora kinase B (Q9N0X0; by similarity)
- Swinepox virus (strain Kasza) (SWPV): OPG054, Serine/threonine-protein kinase 2 (P32216)
- Takifugu rubripes (Japanese pufferfish) (Fugu rubripes): dstyk, Dual serine/threonine and tyrosine protein kinase (Q4VSN2)
- Talaromyces marneffei (Penicillium marneffei): pakA, Serine/threonine-protein kinase pakA (Q2VWQ3)
- Tetraodon nigroviridis (Spotted green pufferfish) (Chelonodon nigroviridis): dstyk, Dual serine/threonine and tyrosine protein kinase (Q4VSN3; by similarity)
- Theileria annulata: CRK2, Cyclin-dependent kinase 2 homolog (Q26671; by similarity); TA10630, Casein kinase II subunit alpha (Q4U925)
- Theileria parva (East coast fever infection agent): TP04_0659, Casein kinase II subunit alpha (P28547); CRK2, Cyclin-dependent kinase 2 homolog (Q27032; by similarity)
- Thermoanaerobacter pseudethanolicus (strain ATCC 33223 / 39E) (Clostridium thermohydrosulfuricum): spoIIAB, Anti-sigma F factor (B0K9G3; by sequence model)
- Thermoanaerobacter sp. (strain X514): spoIIAB, Anti-sigma F factor (B0K150; by sequence model)
- Thermochaetoides thermophila (strain DSM 1495 / CBS 144.50 / DAOM 24625 / IMI 039719) (Chaetomium thermophilum): CTHT_0021480, Serine/threonine-protein kinase RIO1 (G0S3J5; by sequence model)
- Thermomonospora curvata: pkwA, Probable serine/threonine-protein kinase PkwA (P49695)
- Thermoplasma acidophilum (strain ATCC 25905 / DSM 1728 / JCM 9062 / NBRC 15155 / AMRC-C165): rio1, RIO-type serine/threonine-protein kinase Rio1 (Q03021); Ta0324, Probable bifunctional tRNA threonylcarbamoyladenosine biosynthesis protein (Q9HLA5; by sequence model)
- Thermoplasma volcanium (strain ATCC 51530 / DSM 4299 / JCM 9571 / NBRC 15438 / GSS1): TV1299, Probable bifunctional tRNA threonylcarbamoyladenosine biosynthesis protein (Q978W6; by sequence model)
- Thermostichus vulcanus (Synechococcus vulcanus): kaiC, Circadian clock oscillator protein KaiC (Q6L8J9; by sequence model)
- Thermosynechococcus vestitus (strain NIES-2133 / IAM M-273 / BP-1): kaiC, Circadian clock oscillator protein KaiC (Q79V60; curator inference; PMID:24112939)
- Torulaspora delbrueckii (Yeast) (Candida colliculosa): HOG1, Mitogen-activated protein kinase HOG1 (Q1L5Z8; physiological direction left-to-right; by similarity)
- Toxoplasma gondii (strain ATCC 50611 / Me49): MAPKL1, MAPK-like protein kinase (S8EUF0; curator inference; PMID:24945800); CDPK7, Calcium-dependent protein kinase 7 (S8G6L4; curator inference; PMID:33635921); NEK, Serine/threonine-protein kinase Nek1 (S8GI44; curator inference; PMID:23729737)
- Trichoderma atroviride (Hypocrea atroviridis): hog1, Mitogen-activated protein kinase hog1 (Q6XKY3; physiological direction left-to-right; by similarity)
- Trichoderma harzianum (Hypocrea lixii): hog1, Mitogen-activated protein kinase hog1 (Q2WGK3; physiological direction left-to-right; by similarity)
- Trichoderma reesei (Filamentous fungus) (Hypocrea jecorina): pkc1, Protein kinase C-like (Q99014)
- Trichoderma reesei (strain QM6a) (Filamentous fungus) (Hypocrea jecorina): IRE1, Serine/threonine-protein kinase/endoribonuclease IRE1 (G0RBE3; physiological direction left-to-right; by similarity)
- Triticum aestivum (Wheat): LRK10, Rust resistance kinase Lr10 (P93604); Abscisic acid-inducible protein kinase (Q02066)
- Trypanosoma congolense: CRK1, Cell division control protein 2 homolog 1 (P54664)
- Ustilaginoidea virens (Rice false smut fungus) (Villosiclava virens): HOG1, Mitogen-activated protein kinase HOG1 (A0A1B5KW97; physiological direction left-to-right; by similarity)
- Vaccinia virus (strain Ankara) (VACV): OPG054, Serine/threonine-protein kinase 2 (O57177); OPG187, B1 kinase (O57252; by similarity)
- Vaccinia virus (strain Copenhagen) (VACV): OPG187, B1 kinase (P20505; by similarity); OPG054, Serine/threonine-protein kinase 2 (P21095)
- Vaccinia virus (strain L-IVP) (VACV): OPG054, Serine/threonine-protein kinase 2 (P29884)
- Vaccinia virus (strain Tian Tan) (VACV): OPG054, Serine/threonine-protein kinase 2 (Q9JFE5)
- Vanderwaltozyma polyspora (strain ATCC 22028 / DSM 70294 / BCRC 21397 / CBS 2163 / NBRC 10782 / NRRL Y-8283 / UCD 57-17) (Kluyveromyces polysporus): Kpol_2001p30, Probable serine/threonine-protein kinase HAL5-like (A7TGR2); ATG1, Serine/threonine-protein kinase atg1 (A7TIZ4; by similarity)
- Varicella-zoster virus (strain Dumas) (HHV-3) (Human herpesvirus 3): 66, Serine/threonine-protein kinase US3 homolog (P09251); ORF47, Serine/threonine-protein kinase UL13 homolog (P09296)
- Varicella-zoster virus (strain Oka vaccine) (HHV-3) (Human herpesvirus 3): ORF47, Serine/threonine-protein kinase UL13 homolog (Q6YP73)
- Variola virus (isolate Human/India/Ind3/1967) (VARV) (Smallpox virus): OPG187, B1 kinase (P33800; by similarity); OPG054, Serine/threonine-protein kinase 2 (P33801)
- Verticillium dahliae (strain VdLs.17 / ATCC MYA-4575 / FGSC 10137) (Verticillium wilt): PBS2, Mitogen-activated protein kinase kinase PBS2 (G2WX04; physiological direction left-to-right; by similarity); VDAG_02354, Mitogen-activated protein kinase-like protein (G2WXM2; physiological direction left-to-right; by similarity); ATG1, Serine/threonine-protein kinase ATG1 (G2X6G3; by similarity); VST11, Serine/threonine-protein kinase VST11 (G2X6P0; physiological direction left-to-right; curator inference; PMID:31667948); CLA4, Serine/threonine-protein kinase CLA4 (G2X6S4; physiological direction left-to-right; curator inference; PMID:25475370); SNF1, Carbon catabolite-derepressing protein kinase SNF1 (G2XEN6; by similarity); VST7, Serine/threonine-protein kinase VST7 (G2XEP1; physiological direction left-to-right; curator inference; PMID:31667948); HOG1, Mitogen-activated protein kinase HOG1 (G2XG03; physiological direction left-to-right; by similarity); VMK1, Mitogen-activated protein kinase VMK1 (G2XH29; physiological direction left-to-right; curator inference; PMID:16003535); MKK1, Mitogen-activated protein kinase kinae MKK1 (G2XHR9; physiological direction left-to-right; curator inference; PMID:36898608)
- Vigna aconitifolia (Moth bean) (Phaseolus aconitifolius): CDC2, Cell division control protein 2 homolog (Q41639)
- Vigna unguiculata (Cowpea): CDC2, Cell division control protein 2 homolog (P52389)
- Vultur gryphus (Andean condor): MOS, Serine/threonine-protein kinase mos (Q90XV7)
- Wallemia ichthyophaga (strain EXF-994 / CBS 113033): HOG1A, Mitogen-activated protein kinase HOG1A (A3EZ55; physiological direction left-to-right; by similarity); HOG1B, Mitogen-activated protein kinase HOG1B (M1T7M3)
- Wallemia muriae (Xerophilic fungus) (Torula epizoa var. muriae): HOG1, Mitogen-activated protein kinase HOG1 (A3EZ53; physiological direction left-to-right; by similarity)
- Wallemia sebi (Sporendonema sebi): HOG1, Mitogen-activated protein kinase HOG1 (A3EZ54; physiological direction left-to-right; by similarity)
- Xenopus tropicalis (Western clawed frog) (Silurana tropicalis): aurkb, Aurora kinase B (A4IGM9; by similarity); cdk14, Cyclin-dependent kinase 14 (A4IIW7); prkcb, Protein kinase C beta type (A8KBH6; by similarity); nlk.2, Serine/threonine-protein kinase NLK2 (B1H3E1; by similarity); mastl, Serine/threonine-protein kinase greatwall (B1WAR9); hunk, Hormonally up-regulated neu tumor-associated kinase homolog (B1WAS2; by similarity); plk4, Serine/threonine-protein kinase PLK4 (B3DL84); cdk12, Cyclin-dependent kinase 12 (B5DE93); plk1, Serine/threonine-protein kinase PLK1 (P62205); tlk2, Serine/threonine-protein kinase tousled-like 2 (Q08CW1; by similarity); stk10, Serine/threonine-protein kinase 10 (Q0IHQ8); dyrk1a, Dual specificity tyrosine-phosphorylation-regulated kinase 1A (Q0IJ08; by similarity); melk, Maternal embryonic leucine zipper kinase (Q28GW8); sgk1, Serine/threonine-protein kinase Sgk1 (Q5BKK4); mknk2, MAP kinase-interacting serine/threonine-protein kinase 2 (Q66I46); mknk1, MAP kinase-interacting serine/threonine-protein kinase 1 (Q66JF3; by similarity); dstyk, Dual serine/threonine and tyrosine protein kinase (Q67E00); cdk9, Cyclin-dependent kinase 9 (Q6GLD8; physiological direction left-to-right; by similarity); cdk8, Cyclin-dependent kinase 8 (Q6P3N6); stk4, Serine/threonine-protein kinase 4 (Q6P3Q4; physiological direction left-to-right; by similarity); csnk1d, Casein kinase I isoform delta (Q6P647; physiological direction left-to-right; by similarity); stk40, Serine/threonine-protein kinase 40 (Q7T0B0)
- Yarrowia lipolytica (strain CLIB 122 / E 150) (Yeast) (Candida lipolytica): BUD32, EKC/KEOPS complex subunit BUD32 (Q6C2A3; by similarity); STE20, Serine/threonine-protein kinase STE20 (Q6C3D7); IPL1, Aurora kinase (Q6C3J2); HOG1, Mitogen-activated protein kinase HOG1 (Q6C4M9; physiological direction left-to-right; by similarity); ATG1, Serine/threonine-protein kinase ATG1 (Q6C7U0; by similarity); PHO85, Negative regulator of the PHO system (Q6C7U8); BUR1, Serine/threonine-protein kinase BUR1 (Q6C842); TEL1, Serine/threonine-protein kinase TEL1 (Q6CAD2); SSN3, Serine/threonine-protein kinase SSN3 (Q6CCB0); CBK1, Serine/threonine-protein kinase CBK1 (Q6CFS5)
- Yersinia pestis: ypkA, Protein kinase YpkA (Q9RI12)
- Yersinia pseudotuberculosis serotype I (strain IP32953): ypkA, Protein kinase YpkA (Q05608)
- Zea mays (Maize): WAK17, Wall-associated receptor kinase 17 (A0A1D6E0S8; by similarity); CR4, Putative receptor protein kinase CRINKLY4 (O24585); CCRP1, Probable serine/threonine-protein kinase CCRP1 (P0C8M8); TD1, Leucine-rich repeat receptor-like kinase protein THICK TASSEL DWARF1 (P0DL10); PK1, Putative receptor protein kinase ZmPK1 (P17801); CDC2, Cell division control protein 2 homolog (P23111); ACK2, Casein kinase II subunit alpha (P28523); CPK2, Calcium-dependent protein kinase 2 (P49101)
- Zygosaccharomyces rouxii (Yeast) (Saccharomyces rouxii): HOG2, Mitogen-activated protein kinase HOG2 (O59853); HOG1, Mitogen-activated protein kinase HOG1 (O59854; physiological direction left-to-right; by similarity); HOG1, Mitogen-activated protein kinase HOG1 (O93982; physiological direction left-to-right; by similarity)
- Zymoseptoria tritici (strain CBS 115943 / IPO323) (Speckled leaf blotch fungus) (Septoria tritici): Hog1, Mitogen-activated protein kinase Hog1 (Q1KTF2; physiological direction left-to-right; by similarity)

Literature: PMID:31409757, PMID:1718748, PMID:1851997, PMID:23716662, PMID:12802051
